# beta-Adrenergic receptor antagonist (Beta blocker)
KEGG drug group DG01464
Also called: Beta adrenergic blocking agent

## Class
* Cardiovascular agent
* DG01466  Adrenergic receptor antagonist

## Members
* beta1-Adrenergic receptor antagonist
* D05587  Practolol (USAN)
* DG00313  Metoprolol
* D02358  Metoprolol (USAN/INN)
* D00601  Metoprolol tartrate (JP19/USP)  <JP/US>
* D00635  Metoprolol succinate (USP)  <US>
* D05011  Metoprolol fumarate (USP)
* D00235  Atenolol (JP19/USP/INN)  <JP/US>
* DG00314  Acebutolol
* D02338  Acebutolol (USAN/INN)
* D00597  Acebutolol hydrochloride (JP19/USP)  <US>
* DG00315  Betaxolol
* D07526  Betaxolol (INN)
* D00598  Betaxolol hydrochloride (JP19/USP)  <JP/US>
* DG00316  Bisoprolol
* D02342  Bisoprolol (JAN/USAN/INN)  <JP>
* D00634  Bisoprolol fumarate (JP19/USP)  <JP/US>
* DG00317  Celiprolol
* D07660  Celiprolol (INN)
* D01741  Celiprolol hydrochloride (JAN/USAN)  <JP>
* DG00318  Esmolol
* D07916  Esmolol (INN)
* D00644  Esmolol hydrochloride (JAN/USP)  <JP/US>
* D06646  Epanolol (USAN/INN)
* D01471  Esatenolol (JAN/INN)
* DG00319  Nebivolol
* D05127  Nebivolol (USAN/INN)
* D06622  Nebivolol hydrochloride (USAN)  <US>
* D07184  Talinolol (INN)
* DG03235  Landiolol
* D12410  Landiolol (USAN/INN)
* D01847  Landiolol hydrochloride (JAN/USAN)  <JP/US>
* D03449  Cetamolol hydrochloride (USAN)
* D03490  Cicloprolol hydrochloride (USAN)
* D04710  Levobetaxolol hydrochloride (USAN)
* beta2-Adrenergic receptor antagonist
* D03170  Bucindolol hydrochloride (USAN)
* D03198  Butoxamine hydrochloride (USAN)
* D07608  Carazolol (INN)
* Alprenolol
* D07156  Alprenolol (INN)
* D01182  Alprenolol hydrochloride (JP19/USAN)
* Oxprenolol
* D08318  Oxprenolol (INN)
* D01806  Oxprenolol hydrochloride (JP19/USP)
* D00513  Pindolol (JP19/USP/INN)  <US>
* Propranolol
* D08443  Propranolol (INN)
* D00483  Propranolol hydrochloride (JP19/USP)  <JP/US>
* Timolol
* D08600  Timolol (INN)
* D00378  Timolol (USAN)  <US>
* D00603  Timolol maleate (JP19/USP)  <JP/US>
* Sotalol
* D08525  Sotalol (INN)
* D01026  Sotalol hydrochloride (JAN/USP)  <JP/US>
* D00432  Nadolol (JP19/USP/INN)  <JP/US>
* D07181  Mepindolol (INN)
* Carteolol
* D07624  Carteolol (INN)
* D00599  Carteolol hydrochloride (JP19/USP)  <JP/US>
* Tertatolol
* D07182  Tertatolol (INN)
* D08572  Tertatolol hydrochloride
* Bopindolol
* D07537  Bopindolol (INN)
* D01794  Bopindolol malonate (JAN)
* Bupranolol
* D07590  Bupranolol (INN)
* D01454  Bupranolol hydrochloride (JP19)
* Penbutolol
* D08074  Penbutolol (INN)
* D00602  Penbutolol sulfate (JP19/USP)
* D07183  Cloranolol (INN)
* Levobunolol
* D08115  Levobunolol (INN)
* D01025  Levobunolol hydrochloride (JAN/USP)  <JP/US>
* Metipranolol
* D02374  Metipranolol (USAN/INN)
* D02081  Metipranolol hydrochloride
* Befunolol
* D07496  Befunolol (INN)
* D01512  Befunolol hydrochloride (JAN)
* Medroxalol
* D04888  Medroxalol (USAN/INN)
* D04889  Medroxalol hydrochloride (USAN)
* Tilisolol
* D08598  Tilisolol (INN)
* D01795  Tilisolol hydrochloride (JAN)
* Indenolol
* D08078  Indenolol (INN)
* D01958  Indenolol hydrochloride (JP19)
* D01492  Bucumolol hydrochloride (JP19)
* D01504  Bufetolol hydrochloride (JP19)
* D02389  Primidolol (USAN/INN)
* D02765  Adaprolol maleate (USAN)
* D02834  Alprenoxime hydrochloride (USAN)
* D03177  Bunolol hydrochloride (USAN)
* D03729  Dexpropranolol hydrochloride (USAN)
* D03759  Diacetolol hydrochloride (USAN)
* D04190  Flestolol sulfate (USAN)
* D05345  Pamatolol sulfate (USAN)
* D09843  Beradilol monoethyl maleate (JAN)
